# 18-Hydroxyoleoyl-CoA
KEGG compound C21005

[Properties]
  Formula: C39H68N7O18P3S
  Exact mass: 1047.3554
  Mol weight: 1047.98

[Reactions]
  Oleoyl-CoA + [Reduced NADPH---hemoprotein reductase] + Oxygen <=> 18-Hydroxyoleoyl-CoA + [Oxidized NADPH---hemoprotein reductase] + H2O (R10999, EC 1.14.14.129, 1.14.13.204)

[Cross-references]
  PubChem: 254741463
